RHEA:28999: homoserine lactone(in) + H(+)(out) = homoserine lactone(out) + H(+)(in)

Left side:
- homoserine lactone [homoserinium lactone] (inside): CHEBI:58093; formula C4H8NO2, charge 1; SMILES [NH3+]C1CCOC1=O
- H(+) [hydron] (outside): CHEBI:15378; formula H, charge 1; SMILES [H+]
Right side:
- homoserine lactone [homoserinium lactone] (outside): CHEBI:58093; formula C4H8NO2, charge 1; SMILES [NH3+]C1CCOC1=O
- H(+) [hydron] (inside): CHEBI:15378; formula H, charge 1; SMILES [H+]
Reaction SMILES (left to right): [NH3+]C1CCOC1=O.[H+]>>[NH3+]C1CCOC1=O.[H+]
Status: approved, transport across a membrane, chemically balanced.
Cross-references: EcoCyc TRANS-RXN-242A; MetaCyc TRANS-RXN-242A

Literature: PMID:10386596
